Pathway figure: Aspirin-triggered resolvin D1 attenuates PDGF-induced vascular smooth muscle cell migration via the cyclic adenosine monophosphate/protein kinase A (cAMP/PKA) pathway
Paper: Aspirin-triggered resolvin D1 attenuates PDGF-induced vascular smooth muscle cell migration via the cyclic adenosine monophosphate/protein kinase A (cAMP/PKA) pathway. Giorgio Mottola, et al. PLoS One. 2017;12(3):e0174936. PMC5376330, F9
Automatic matches of the figure's words to Homo sapiens gene names (unchecked): FPR2, VASP, RAC1

Caption: The schematic shows a summary of our findings in a proposed simplified mechanism for the effects of AT-RvD1 on VSMC migration. AT-RvD1 increases cAMP levels at least by activating ALX/FPR2; the subsequent activation of PKA interferes with actin polymerization by inhibiting VASP (by phosphorylation) and Rac1, and with focal adhesion formation by decreasing paxillin localization to the cell leading edge. “R” and “C” represent the regulatory and the catalytic subunits of PKA, respectively.
